Reaction: a 1-O-alkyl-sn-glycero-3-phosphoethanolamine (MNXM1108122) + H2O (WATER) = ethanolamine (MNXM218) + a 1-O-alkyl-sn-glycero-3-phosphate (MNXM730104)
Not balanced or not checked.
Compounds:
- a 1-O-alkyl-sn-glycero-3-phosphoethanolamine (MNXM1108122; chebi:76168), C5H13NO6P*, charge 0, SMILES [*]OC[C@@H](O)COP(=O)([O-])OCC[NH3+]
- H2O (WATER; mnx:WATER), H2O, charge 0, SMILES [H]O[H]
- ethanolamine (MNXM218; chebi:57603), C2H8NO, charge 1, SMILES [NH3+]CCO
- a 1-O-alkyl-sn-glycero-3-phosphate (MNXM730104; chebi:58014), C3H6O6P*, charge -2, SMILES [*]OC[C@@H](O)COP(=O)([O-])[O-]

The same reaction in each source database:
- Rhea: a 1-O-alkyl-sn-glycero-3-phosphoethanolamine + H2O = a 1-O-alkyl-sn-glycero-3-phosphate + ethanolamine + H(+)

Names: alkylglycerophosphoethanolamine phosphodiesterase
EC numbers: 3.1.4.39 (alkylglycerophosphoethanolamine phosphodiesterase)
Source identifiers: Rhea 15965
MetaNetX MNXR165771
